Regulator: regorafenib
Type: chemical
Organism: Homo sapiens
Identifier: CHEBI:68647

Targets:
- regorafenib (chemical) down-regulates the activity of ABCB1 by chemical inhibition. PMID 26254357
- regorafenib (chemical) down-regulates the activity of ABL1 by chemical inhibition. PMID 24756792
- regorafenib (chemical) down-regulates the activity of BRAF by chemical inhibition. PMID 26254357
- regorafenib (chemical) down-regulates the activity of DDR2 by chemical inhibition. PMID 24756792
- regorafenib (chemical) down-regulates the activity of EPHA2 by chemical inhibition. PMID 24756792
- regorafenib (chemical) down-regulates the activity of FGFR1 by chemical inhibition. PMID 26254357
- regorafenib (chemical) down-regulates the activity of FGFR2 by chemical inhibition. PMID 26254357
- regorafenib (chemical) down-regulates the activity of FLT1 by chemical inhibition. PMID 24756792
- regorafenib (chemical) down-regulates the activity of FLT3 by chemical inhibition. PMID 24756792
- regorafenib (chemical) down-regulates the activity of FLT4 by chemical inhibition. PMID 24756792
- regorafenib (chemical) down-regulates the activity of FRK by chemical inhibition. PMID 24756792
- regorafenib (chemical) down-regulates KDR by chemical inhibition. Other
- regorafenib (chemical) down-regulates KIT by chemical inhibition. Other
- regorafenib (chemical) down-regulates the activity of MAPK11 by chemical inhibition. PMID 24756792
- regorafenib (chemical) down-regulates the activity of NTRK1 by chemical inhibition. PMID 24756792
- regorafenib (chemical) down-regulates the activity of PDGFRA by chemical inhibition. PMID 26254357
- regorafenib (chemical) down-regulates the activity of PDGFRB by chemical inhibition. PMID 26254357
- regorafenib (chemical) down-regulates RAF1 by chemical inhibition. Other
- regorafenib (chemical) down-regulates the activity of RET by chemical inhibition. PMID 26254357
- regorafenib (chemical) down-regulates the activity of RTKs (protein family) by chemical inhibition. PMID 24756792, PMID 26254357
- regorafenib (chemical) down-regulates the activity of TAP1 by chemical inhibition. PMID 26254357
- regorafenib (chemical) down-regulates the activity of TEK by chemical inhibition. PMID 24756792